Tmem255a (MGI:MGI:3045722)
Organism: Mus musculus
Type: Gene Ontology causal activity model

Annotated activities:
- Tmem255a acts causally upstream of or within response to bacterium [PMID 23012479]
- Tmem255a has no recorded molecular function [GO_REF:0000015]
Other statements:
- Tmem255a has no recorded location [GO_REF:0000015]